sucA regulon
Burkholderia mallei ATCC 23344, RegPrecise 3

Biological process: Tricarboxylic acid cycle
Regulator family: RF01070
Regulog: sucA - Burkholderia
Regulator type: RNA regulatory element
Size: 3 genes in 1 operons
Method: comparative genomics reconstruction; positions are relative to the first gene's start codon

Regulated operons:
- sucA-sucB-lpdA. Element: CGCGCAATCCGCTAA... at -88 (score 80.2). Genes: sucA (BMA1052): 2-oxoglutarate dehydrogenase E1 component (EC 1.2.4.2); sucB (BMA1051): Dihydrolipoamide succinyltransferase component (E2) of 2-oxoglutarate dehydrogenase complex (EC 2.3.1.61); lpdA (BMA1050): Dihydrolipoamide dehydrogenase of 2-oxoglutarate dehydrogenase (EC 1.8.1.4).
